Organism: Vibrio vulnificus (strain YJ016)

Member: tRNA (guanine-N(7)-)-methyltransferase, gene trmB (VV2883), UniProt Q7MHI6, EC 2.1.1.33
  guanosine(46) in tRNA + S-adenosyl-L-methionine = N(7)-methylguanosine(46) in tRNA + S-adenosyl-L-homocysteine [RHEA:42708]
  Function: Catalyzes the formation of N(7)-methylguanine at position 46 (m7G46) in tRNA.
  Evidence for the pathway: by sequence model

Pathway: N(7)-methylguanine-tRNA biosynthesis (trna modification) in Vibrio vulnificus (strain YJ016).
